Source: MetaCyc pathway diagram

Processes:
1. (2S)-naringenin + O2 + 2-oxoglutarate => succinate + CO2 + apigenin + H2O + H+
   catalysed by: flavone synthase I (inhibited by 2,4-pyridinedicarboxylate, Cu2+, Zn2+); flavone synthase I (needs or is activated by L-ascorbate, Fe2+); flavone synthase
2. NADPH + O2 + (2S)-naringenin => 2 H2O + NADP+ + apigenin
   catalysed by: apigenin synthase; flavone synthase II (inhibited by Fe2+, ancymidol)
3. O2 + 3 H+ + 2 NADPH + apigenin => H2O + 2,4',5,7-tetrahydroxyisoflavanone + 2 NADP+
   catalysed by: isoflavone synthase
4. (2S)-naringenin + NADPH + H+ + O2 => NADP+ + H2O + 2,4',5,7-tetrahydroxyisoflavanone
   catalysed by: isoflavone synthase (inhibited by ancymidol, tetcyclacis, BAS 978, ketoconazole)
5. SAM + 2,4',5,7-tetrahydroxyisoflavanone => SAH + 2 H+ + 2,5,7-trihydroxy-4'-methoxyisoflavanone
6. 2,5,7-trihydroxy-4'-methoxyisoflavanone => H2O + biochanin-A
   catalysed by: 2,7,5-trihydroxy-4'-methoxyisoflavanone dehydratase [multifunctional]
7. 2,4',5,7-tetrahydroxyisoflavanone => H2O + genistein + H+
   catalysed by: 2-hydroxyisoflavanone dehydratase
8. genistein + SAM => H+ + SAH + biochanin-A
   catalysed by: isoflavone-4'-O-methyltransferase [cytoplasm]; flavonoid 4'-O-methyltransferase (inhibited by iodoacetamide, mercuriphenyl acetate)
9. H+ + NADPH + O2 + biochanin-A => NADP+ + pratensein + H2O
   catalysed by: isoflavone 3'-hydroxylase [nuclear envelope lumen]; isoflavone 3'-hydroxylase (needs or is activated by BAS 110, juglone, tetcyclacis)
10. genistein + SAM => prunetin + SAH
   catalysed by: isoflavone-7-O-methyltransferase

The pathway described above is: isoflavonoid biosynthesis II

Identifier: PWY-2083
